Receptor: Ramp3
Organism: Rattus norvegicus
Protein name: Receptor activity-modifying protein 3

Ligands in cell-cell communication lists:
1. Adm (Pro-adrenomedullin): listed by ConnectomeDB2025; inferred from the human pair; PMID 12565884, 14712479, 15692146, 27013657, 30139742
2. Adm2 (Protein ADM2): listed by ConnectomeDB2025; inferred from the human pair; PMID 30139742
3. Calca (Calcitonin gene-related peptide 1): listed by ConnectomeDB2025; inferred from the human pair; PMID 12565884, 14722252, 15692146, 18599553, 30139742
4. Calcb (Calcitonin gene-related peptide 2): listed by ConnectomeDB2025; PMID 15692146, 18599553, 26423127
5. Iapp (Islet amyloid polypeptide): listed by ConnectomeDB2025; inferred from the human pair; PMID 25409149